Relations of Homo sapiens MYO9A in Comparative Toxicogenomics Database, through Pathway Commons
Gene-to-gene relations here were derived automatically, often by joining two papers through a shared chemical. They need not mean that one gene acts on the other.

MYO9A has its expression controlled by INS [PMID 28628672].
MYO9A has its state changed by AQP7 [PMID 11972053, 32406909]; AQP9 [PMID 11972053, 19341753, 32406909]; AS3MT [PMID 28537708, 32406909]; CTSL [PMID 23968587, 32406909]; GSTO1 [PMID 16930657, 32406909]; PNP [PMID 12928150, 19248796, 32406909]; SLCO1B1 [PMID 16479312, 32406909].
MYO9A is affected by (-)-epigallocatechin 3-gallate [PMID 22079256]; 3-isobutyl-1-methyl-7H-xanthine [PMID 28628672]; 4,4'-sulfonyldiphenol [PMID 28628672]; CGP 52608 [PMID 28238834]; FR900359 [PMID 37730182]; N(alpha)-methyl-L-tryptophan [PMID 31054353]; aflatoxin B1 [PMID 30157460]; all-trans-retinoic acid [PMID 23724009, 33167477]; alpha phellandrene [PMID 25075043]; aristolochic acid A [PMID 33212167]; arsenite(3-) [PMID 32406909]; atrazine [PMID 22378314]; benzo[a]pyrene [PMID 20064835]; benzo[e]pyrene [PMID 30157460]; bisphenol A [PMID 31601247]; caffeine [PMID 35688186]; chromium(6+) [PMID 30690063]; cisplatin [PMID 27594783]; copper(II) sulfate [PMID 19549813]; cyclosporin A [PMID 25562108]; dexamethasone [PMID 28628672]; diazinon [PMID 22964155]; disodium selenite [PMID 18175754]; doxorubicin [PMID 29803840]; indometacin [PMID 28628672].
MYO9A is affected by methapyrilene [PMID 30157460]; potassium chromate [PMID 22079256, 22714537]; sunitinib [PMID 31533062]; testosterone enanthate [PMID 17440010]; thimerosal [PMID 27188386]; trichostatin A [PMID 24935251]; urethane [PMID 28818685]; valproic acid [PMID 23179753, 29154799, 29427782].
MYO9A is in a complex with G3BP1; RORA.